EC 2.6.1.18: beta-alanine--pyruvate transaminase

Other names: beta-alanine--pyruvate aminotransferase; Omega-amino acid--pyruvate aminotransferase
Class: Transferases (EC 2.-.-.-) > Transferring nitrogenous groups (EC 2.6.-.-) > Transaminases (EC 2.6.1.-)
Reaction catalysed:
- 3-oxopropanoate + L-alanine = beta-alanine + pyruvate
Rhea reactions: 3-oxopropanoate + L-alanine = beta-alanine + pyruvate (RHEA:14077)
Cofactors recorded on its proteins: pyridoxal 5'-phosphate (8)

Swiss-Prot proteins (8 in 8 organisms):
- Bos taurus (Bovine): AGXT2 (Q17QF0)
- Caulobacter vibrioides (strain ATCC 19089 / CIP 103742 / CB 15) (Caulobacter crescentus): aptA (Q9A3Q9)
- Homo sapiens (Human): AGXT2 (Q9BYV1)
- Mus musculus (Mouse): Agxt2 (Q3UEG6)
- Pongo abelii (Sumatran orangutan) (Pongo pygmaeus abelii): AGXT2 (Q5RFA3)
- Pseudomonas aeruginosa (strain ATCC 15692 / DSM 22644 / CIP 104116 / JCM 14847 / LMG 12228 / 1C / PRS 101 / PAO1): bauA (Q9I700)
- Pseudomonas putida (Arthrobacter siderocapsulatus): P28269
- Rattus norvegicus (Rat): Agxt2 (Q64565)
